One subsystem of iJN746, a genome-scale metabolic model of Pseudomonas putida KT2440: 149 reactions and 103 genes.

reaction | equation | compartment | EC | gene rule | PMID
Acetate transport via diffusion (extracellular to periplasm) | Acetate [extracellular space] <-> Acetate [periplasm] | several | - | - | -
Acetate reversible transport via proton symport (periplasm) | Acetate [periplasm] + H+ [periplasm] -> Acetate [cytosol] + H+ [cytosol] | several | - | dctA [PP_1188] | -
Ketogluconate transport via diffusion  extracellular to periplasm | 2-Dehydro-D-gluconate [extracellular space] <-> 2-Dehydro-D-gluconate [periplasm] | several | - | - | -
2 ketogluconate transporter | 2-Dehydro-D-gluconate [periplasm] + H+ [periplasm] -> 2-Dehydro-D-gluconate [cytosol] + H+ [cytosol] | several | - | PP_3377 | -
DHCINM transport via diffusion  extracellular to periplasm | 3,4-Dihydroxy-trans-cinnamate [extracellular space] <-> 3,4-Dihydroxy-trans-cinnamate [periplasm] | several | - | - | -
DHCINM transport via diffusion   periplasm | 3,4-Dihydroxy-trans-cinnamate [periplasm] <-> 3,4-Dihydroxy-trans-cinnamate [cytosol] | several | - | - | -
3OXOADPt LPAREN ex RPAREN | 3-Oxoadipate [extracellular space] <-> 3-Oxoadipate [periplasm] | several | - | - | -
Alpha-ketoglutarate transport via diffusion (extracellular to periplasm) | 2-Oxoglutarate [extracellular space] <-> 2-Oxoglutarate [periplasm] | several | - | - | -
2-oxoglutarate reversible transport via symport (periplasm) | 2-Oxoglutarate [periplasm] + H+ [periplasm] <-> 2-Oxoglutarate [cytosol] + H+ [cytosol] | several | - | PP_1400 | -
L-alanine transport via diffusion (extracellular to periplasm) | L-Alanine [extracellular space] <-> L-Alanine [periplasm] | several | - | - | -
4-Hydroxybenzoate transport (extracellular) | 4-Hydroxybenzoate [extracellular space] <-> 4-Hydroxybenzoate [periplasm] | several | - | - | -
L-aspartate transport via diffusion (extracellular to periplasm) | L-Aspartate [extracellular space] <-> L-Aspartate [periplasm] | several | - | - | -
L-aspartate transport via ABC system (periplasm) | L-Aspartate [periplasm] + ATP [cytosol] + H2O [cytosol] -> ADP [cytosol] + L-Aspartate [cytosol] + H+ [cytosol] + Phosphate [cytosol] | several | 3.6.3.21 | (PP_1070 and PP_1069 and PP_1068 and PP_1071) or (aapM [PP_1299] and aapQ [PP_1298] and aapJ [PP_1297] and aapP [PP_1300]) | -
Aspartate transport via proton symport (2 H) (periplasm) | L-Aspartate [periplasm] + 2 H+ [periplasm] -> L-Aspartate [cytosol] + 2 H+ [cytosol] | several | - | dctA [PP_1188] | -
L-arginine transport via diffusion (extracellular to periplasm) | L-Arginine [extracellular space] <-> L-Arginine [periplasm] | several | - | oprD [PP_1206] | -
Arginine/ornithine antiporter (periplasm) | L-Arginine [periplasm] + Ornithine [cytosol] <-> L-Arginine [cytosol] + Ornithine [periplasm] | several | - | arcD [PP_1002] | -
Ornithine transport via diffusion (extracellular to periplasm) | Ornithine [extracellular space] <-> Ornithine [periplasm] | several | - | - | -
L-arginine transport via ABC system (periplasm) | L-Arginine [periplasm] + ATP [cytosol] + H2O [cytosol] -> ADP [cytosol] + L-Arginine [cytosol] + H+ [cytosol] + Phosphate [cytosol] | several | 3.6.3.21 | (PP_4484 and PP_4483 and PP_4485 and PP_4486) or (aapM [PP_1299] and aapQ [PP_1298] and aapJ [PP_1297] and aapP [PP_1300]) | -
4-aminobutyrate transport via diffusion (extracellular to periplasm) | 4-Aminobutanoate [extracellular space] <-> 4-Aminobutanoate [periplasm] | several | - | - | -
4-aminobutyrate transport in via proton symport (periplasm) | 4-Aminobutanoate [periplasm] + H+ [periplasm] -> 4-Aminobutanoate [cytosol] + H+ [cytosol] | several | - | gabP [PP_4106] | -
Catechol transport via diffusion  extracellular to periplasm | Catechol [extracellular space] <-> Catechol [periplasm] | several | - | - | -
Catechol transport via diffusion   periplasm | Catechol [periplasm] <-> Catechol [cytosol] | several | - | - | -
L-cysteine transport via diffusion (extracellular to periplasm) | L-Cysteine [extracellular space] <-> L-Cysteine [periplasm] | several | - | - | -
L-cysteine uptake via ABC system (periplasm) | ATP [cytosol] + L-Cysteine [periplasm] + H2O [cytosol] -> ADP [cytosol] + L-Cysteine [cytosol] + H+ [cytosol] + Phosphate [cytosol] | several | 3.6.3.21 | PP_0226 and PP_0225 and PP_0227 | -
Choline transport via diffusion (extracellular to periplasm) | Choline [extracellular space] <-> Choline [periplasm] | several | - | - | -
Choline transport via ABC system (periplasm) | ATP [cytosol] + Choline [periplasm] + H2O [cytosol] -> ADP [cytosol] + Choline [cytosol] + H+ [cytosol] + Phosphate [cytosol] | several | - | (PP_0869 or PP_0871) and PP_0870 and PP_0868 | -
CHOLS LPAREN ex RPAREN | Choline sulfate [extracellular space] <-> Choline sulfate [periplasm] | several | - | cysM [PP_1654] | -
Citrate transport via diffusion (extracellular to periplasm) | Citrate [extracellular space] <-> Citrate [periplasm] | several | - | PP_1419 | -
Citrate proton symport periplasm | Citrate [periplasm] + H+ [periplasm] <-> Citrate [cytosol] + H+ [cytosol] | several | - | PP_2703 or PP_0147 or PP_2057 | -
CO2 transport via diffusion (extracellular to periplasm) | CO2 [extracellular space] <-> CO2 [periplasm] | several | - | - | -
CO2 transporter via diffusion (periplasm) | CO2 [periplasm] <-> CO2 [cytosol] | several | - | - | -
Decanoate transport via diffusion (extracellular to periplasm) | Decanoate (n-C10:0) [extracellular space] <-> Decanoate (n-C10:0) [periplasm] | several | - | - | -
Fatty acid (dodecanoate) transport via facilitated irreversible diffusion (extracellular to periplasm) | Dodecanoate (n-C12:0) [extracellular space] <-> Dodecanoate (n-C12:0) [periplasm] | several | - | - | -
Cobalt (Co+2) transport via diffusion (extracellular to periplasm) | Co2+ [extracellular space] <-> Co2+ [periplasm] | several | - | - | -
Cobalt transport in via permease (no H+) | Co2+ [periplasm] -> Co2+ [cytosol] | several | - | PP_2955 | -
Conyferyl alcohol transport via diffusion  extracellular to periplasm | Coniferol [extracellular space] <-> Coniferol [periplasm] | several | - | - | -
Conyferyl alcohol transport via diffusion   periplasm | Coniferol [periplasm] <-> Coniferol [cytosol] | several | - | - | -
L-carnitine transport via ABC system (periplasm) | ATP [cytosol] + L-Carnitine [periplasm] + H2O [cytosol] -> ADP [cytosol] + L-Carnitine [cytosol] + H+ [cytosol] + Phosphate [cytosol] | several | - | (PP_0869 or PP_0871) and PP_0870 and PP_0868 | -
Cisaconitat transport via diffusion extracellular to periplasm | Cis-Aconitate [extracellular space] <-> Cis-Aconitate [periplasm] | several | - | PP_1419 | -
D-lactate transport via diffusion (extracellular to periplasm) | D-Lactate [extracellular space] <-> D-Lactate [periplasm] | several | - | - | -
D-lactate transport via proton symport (periplasm) | H+ [periplasm] + D-Lactate [periplasm] <-> H+ [cytosol] + D-Lactate [cytosol] | several | - | lctP [PP_4735] | -
Ethanesulfonate transport via diffusion (extracellular to periplasm) | Ethanesulfonate [extracellular space] <-> Ethanesulfonate [periplasm] | several | - | oprE [PP_0234] | -
Ethanesulfonate transport via ABC system (periplasm) | ATP [cytosol] + Ethanesulfonate [periplasm] + H2O [cytosol] -> ADP [cytosol] + Ethanesulfonate [cytosol] + H+ [cytosol] + Phosphate [cytosol] | several | - | (tauA [PP_0233] and tauC [PP_0231] and tauB [PP_0232]) or (ssuB [PP_0240] and ssuC [PP_0239] and ssuA [PP_0237]) | -
Fumarate transport via diffusion (extracellular to periplasm) | Fumarate [extracellular space] <-> Fumarate [periplasm] | several | - | - | -
Fumarate transport via proton symport (2 H) (periplasm) | Fumarate [periplasm] + 2 H+ [periplasm] -> Fumarate [cytosol] + 2 H+ [cytosol] | several | - | dctA [PP_1188] | -
Gallate outer membrane porin transport | Gallic acid [extracellular space] <-> Gallic acid [periplasm] | several | - | - | -
GAproton symport transport | Gallic acid [periplasm] + H+ [periplasm] <-> Gallic acid [cytosol] + H+ [cytosol] | several | - | - | -
D-gluconate transport via diffusion (extracellular to periplasm) | D-Gluconate [extracellular space] <-> D-Gluconate [periplasm] | several | - | - | -
D-gluconate transport via proton symport, reversible (periplasm) | D-Gluconate [periplasm] + H+ [periplasm] <-> D-Gluconate [cytosol] + H+ [cytosol] | several | - | gntP [PP_3417] | -
Glycerol transport via diffusion (extracellular to periplasm) | Glycerol [extracellular space] <-> Glycerol [periplasm] | several | - | oprB-1 [PP_1019] or oprB-2 [PP_1445] | -
D-glucose transport via ABC system (periplasm) | ATP [cytosol] + D-Glucose [periplasm] + H2O [cytosol] -> ADP [cytosol] + D-Glucose [cytosol] + H+ [cytosol] + Phosphate [cytosol] | several | 3.6.3.17 | PP_1015 and PP_1017 and PP_1016 and PP_1018 | -
Glycine transport via diffusion (extracellular to periplasm) | Glycine [extracellular space] <-> Glycine [periplasm] | several | - | PP_0883 | -
Glycine transport via ABC system | ATP [cytosol] + Glycine [periplasm] + H2O [cytosol] <-> ADP [cytosol] + Glycine [cytosol] + H+ [cytosol] + Phosphate [cytosol] | several | - | aapM [PP_1299] and aapJ [PP_1297] and aapQ [PP_1298] and aapP [PP_1300] | -
L-glutamate transport via diffusion (extracellular to periplasm) | L-Glutamate [extracellular space] <-> L-Glutamate [periplasm] | several | - | PP_0883 | -
L-glutamate transport via ABC system (periplasm) | ATP [cytosol] + L-Glutamate [periplasm] + H2O [cytosol] -> ADP [cytosol] + L-Glutamate [cytosol] + H+ [cytosol] + Phosphate [cytosol] | several | 3.6.3.21 | (PP_1070 and PP_1069 and PP_1068 and PP_1071) or (aapM [PP_1299] and aapQ [PP_1298] and aapJ [PP_1297] and aapP [PP_1300]) | -
Na+/glutamate symport (periplasm) | L-Glutamate [periplasm] + Sodium [periplasm] -> L-Glutamate [cytosol] + Sodium [cytosol] | several | - | gltS [PP_0996] | -
Glyceraldehyde transport via diffusion (extracellular to periplasm) | D-Glyceraldehyde [extracellular space] <-> D-Glyceraldehyde [periplasm] | several | - | - | -
Glycine betaine transport via diffusion (extracellular to periplasm) | Glycine betaine [extracellular space] <-> Glycine betaine [periplasm] | several | - | - | -
Glycolate transport via diffusion (extracellular to periplasm) | Glycolate [extracellular space] <-> Glycolate [periplasm] | several | - | - | -
Glycolate transport via proton symport, reversible (periplasm) | Glycolate [periplasm] + H+ [periplasm] <-> Glycolate [cytosol] + H+ [cytosol] | several | - | lctP [PP_4735] | -
H2O transport via diffusion (extracellular to periplasm) | H2O [extracellular space] <-> H2O [periplasm] | several | - | - | -
H2O transport via diffusion (periplasm) | H2O [periplasm] <-> H2O [cytosol] | several | - | - | -
Hydrogen transport via diffusion (extracellular to periplasm) | Hydrogen [extracellular space] <-> Hydrogen [periplasm] | several | - | - | -
Hydrogen transport diffusion (periplasm) | Hydrogen [periplasm] <-> Hydrogen [cytosol] | several | - | - | -
Proton transport via diffusion (extracellular to periplasm) | H+ [extracellular space] <-> H+ [periplasm] | several | - | - | -
Citrate transport via diffusion extracellular to periplasm | Isocitrate [extracellular space] <-> Isocitrate [periplasm] | several | - | PP_1419 | -
Isocitrate transport in via proton symport | H+ [periplasm] + Isocitrate [periplasm] <-> H+ [cytosol] + Isocitrate [cytosol] | several | - | PP_2057 or PP_2703 or PP_0147 | -
Bicarbonate transport (Na/HCO3 cotransport) | Bicarbonate [extracellular space] + Sodium [extracellular space] <-> Bicarbonate [cytosol] + Sodium [cytosol] | several | - | - | -
Hexadecanoate transport via facilitated irreversible diffusion (extracellular to periplasm) | Hexadecanoate (n-C16:0) [extracellular space] <-> Hexadecanoate (n-C16:0) [periplasm] | several | - | - | -
L-isoleucine transport via diffusion (extracellular to periplasm) | L-Isoleucine [extracellular space] <-> L-Isoleucine [periplasm] | several | - | - | -
L-isoleucine transport via ABC system (periplasm) | ATP [cytosol] + H2O [cytosol] + L-Isoleucine [periplasm] -> ADP [cytosol] + H+ [cytosol] + L-Isoleucine [cytosol] + Phosphate [cytosol] | several | - | (livG [PP_1138] and livM [PP_1139] and braD [PP_1140] and braC [PP_1141] and braG [PP_1137]) or (aapM [PP_1299] and aapQ [PP_1298] and aapJ [PP_1297] and aapP [PP_1300]) or (PP_4865 and PP_4866 and PP_4863 and PP_4864 and PP_4867) | -
L-histidine transport via diffusion (extracellular to periplasm) | L-Histidine [extracellular space] <-> L-Histidine [periplasm] | several | - | PP_0799 | -
L-histidine transport via ABC system (periplasm) | ATP [cytosol] + H2O [cytosol] + L-Histidine [periplasm] -> ADP [cytosol] + H+ [cytosol] + L-Histidine [cytosol] + Phosphate [cytosol] | several | 3.6.3.21 | aapM [PP_1299] and aapQ [PP_1298] and aapJ [PP_1297] and aapP [PP_1300] | -
Isethionate transport via diffusion (extracellular to periplasm) | Isethionic acid [extracellular space] <-> Isethionic acid [periplasm] | several | - | oprE [PP_0234] | -
Isethionate transport via ABC system (periplasm) | ATP [cytosol] + H2O [cytosol] + Isethionic acid [periplasm] -> ADP [cytosol] + H+ [cytosol] + Isethionic acid [cytosol] + Phosphate [cytosol] | several | - | (ssuB [PP_0240] and ssuC [PP_0239] and ssuA [PP_0237]) or (tauA [PP_0233] and tauC [PP_0231] and tauB [PP_0232]) | -
Hexanoate transport via diffusion (extracellular to periplasm) | Hexanoate (n-C6:0) [extracellular space] <-> Hexanoate (n-C6:0) [periplasm] | several | - | - | -
L-leucine transport via diffusion (extracellular to periplasm) | L-Leucine [extracellular space] <-> L-Leucine [periplasm] | several | - | - | -
L-leucine transport via ABC system (periplasm) | ATP [cytosol] + H2O [cytosol] + L-Leucine [periplasm] -> ADP [cytosol] + H+ [cytosol] + L-Leucine [cytosol] + Phosphate [cytosol] | several | - | (livG [PP_1138] and livM [PP_1139] and braD [PP_1140] and braC [PP_1141] and braG [PP_1137]) or (PP_4865 and PP_4866 and PP_4863 and PP_4864 and PP_4867) or (aapM [PP_1299] and aapQ [PP_1298] and aapJ [PP_1297] and aapP [PP_1300]) | -
L-lactate transport via diffusion (extracellular to periplasm) | L-Lactate [extracellular space] <-> L-Lactate [periplasm] | several | - | - | -
L-lactate reversible transport via proton symport (periplasm) | H+ [periplasm] + L-Lactate [periplasm] <-> H+ [cytosol] + L-Lactate [cytosol] | several | - | lctP [PP_4735] | -
L-methionine transport via diffusion (extracellular to periplasm) | L-Methionine [extracellular space] <-> L-Methionine [periplasm] | several | - | - | -
L-methionine transport via ABC system (periplasm) | ATP [cytosol] + H2O [cytosol] + L-Methionine [periplasm] -> ADP [cytosol] + H+ [cytosol] + L-Methionine [cytosol] + Phosphate [cytosol] | several | - | aapM [PP_1299] and aapQ [PP_1298] and aapJ [PP_1297] and aapP [PP_1300] | -
Malate transport via diffusion (extracellular to periplasm) | L-Malate [extracellular space] <-> L-Malate [periplasm] | several | - | - | -
Malate transport via proton symport (2 H) (periplasm) | 2 H+ [periplasm] + L-Malate [periplasm] -> 2 H+ [cytosol] + L-Malate [cytosol] | several | - | dctA [PP_1188] | -
Methanesulfonate transport via diffusion (extracellular to periplasm) | Methanesulfonate [extracellular space] <-> Methanesulfonate [periplasm] | several | - | oprE [PP_0234] | -
Methanesulfonate transport via ABC system (periplasm) | ATP [cytosol] + H2O [cytosol] + Methanesulfonate [periplasm] -> ADP [cytosol] + H+ [cytosol] + Methanesulfonate [cytosol] + Phosphate [cytosol] | several | - | (tauA [PP_0233] and tauC [PP_0231] and tauB [PP_0232]) or (ssuB [PP_0240] and ssuC [PP_0239] and ssuA [PP_0237]) | -
M xylene  outer membrane porin transport | M-Xylene [extracellular space] <-> M-Xylene [periplasm] | several | - | - | -
Passive diffusion | M-Xylene [periplasm] <-> M-Xylene [cytosol] | several | - | - | -
Nicotinic acid transport via diffusion (extracellular to periplasm) | Nicotinate [extracellular space] <-> Nicotinate [periplasm] | several | - | - | -
Nicotinic acid transport via proton symport  periplasm | H+ [periplasm] + Nicotinate [periplasm] <-> H+ [cytosol] + Nicotinate [cytosol] | several | - | - | -
Oxygen transport via diffusion (extracellular to periplasm) | O2 [extracellular space] <-> O2 [periplasm] | several | - | - | -
O2 transport via diffusion (periplasm) | O2 [periplasm] <-> O2 [cytosol] | several | - | - | -
Sodium proton antiporter (H:NA is 1.5) (periplasm) | 3 H+ [periplasm] + 2 Sodium [cytosol] -> 3 H+ [cytosol] + 2 Sodium [periplasm] | several | - | nhaB [PP_4031] | -
Sodium proton antiporter (H:NA is 2) (periplasm) | 2 H+ [periplasm] + Sodium [cytosol] -> 2 H+ [cytosol] + Sodium [periplasm] | several | - | nhaA [PP_1132] | -
Sodium transport via diffusion (extracellular to periplasm) | Sodium [extracellular space] <-> Sodium [periplasm] | several | - | - | -
Octanoate transport via diffusion (extracellular to periplasm) | Octanoate (n-C8:0) [extracellular space] <-> Octanoate (n-C8:0) [periplasm] | several | - | - | -
Ammonia transport via diffusion (extracellular to periplasm) | Ammonium [extracellular space] <-> Ammonium [periplasm] | several | - | - | -
Ammonia reversible transport (periplasm) | Ammonium [periplasm] <-> Ammonium [cytosol] | several | - | amtB [PP_5233] | -
Nickel transport via diffusion (extracellular to periplasm) | Nickel [extracellular space] <-> Nickel [periplasm] | several | - | - | -
Nickel transport via ABC system (uptake, periplasm) | ATP [cytosol] + H2O [cytosol] + Nickel [periplasm] -> ADP [cytosol] + H+ [cytosol] + Nickel [cytosol] + Phosphate [cytosol] | several | 3.6.3.24 | nikD [PP_3345] and nikA [PP_3342] and nikC [PP_3344] and nikB [PP_3343] and nikE [PP_3346] | -
Nitrite transport via diffusion (extracellular to periplasm) | Nitrite [extracellular space] <-> Nitrite [periplasm] | several | - | - | -
Nitrite transport in via proton symport, reversible (periplasm) | H+ [periplasm] + Nitrite [periplasm] <-> H+ [cytosol] + Nitrite [cytosol] | several | - | PP_1156 | -
Pentasulfonate transport via diffusion  extracellular to periplasm | Pentanesulfonate [extracellular space] <-> Pentanesulfonate [periplasm] | several | - | oprE [PP_0234] | -
Pentanesulfonate transport via ABC system  periplasm | ATP [cytosol] + H2O [cytosol] + Pentanesulfonate [periplasm] -> ADP [cytosol] + H+ [cytosol] + Pentanesulfonate [cytosol] + Phosphate [cytosol] | several | - | (ssuB [PP_0240] and ssuC [PP_0239] and ssuA [PP_0237]) or (tauA [PP_0233] and tauC [PP_0231] and tauB [PP_0232]) | -
Iron (II) transport via ABC system | ATP [cytosol] + Fe2+ [extracellular space] + H2O [cytosol] -> ADP [cytosol] + Fe2+ [cytosol] + H+ [cytosol] + Phosphate [cytosol] | several | - | PP_1078 and PP_4882 and PP_4881 | -
Iron  II  transport | Fe2+ [extracellular space] <-> Fe2+ [cytosol] | several | - | - | -
Ferulate transport via diffusion  extracellular to periplasm | Ferulate [extracellular space] <-> Ferulate [periplasm] | several | - | - | -
Ferulate transport via diffusion   periplasm | Ferulate [periplasm] <-> Ferulate [cytosol] | several | - | - | -
L-proline transport via diffusion (extracellular to periplasm) | L-Proline [extracellular space] <-> L-Proline [periplasm] | several | - | PP_5250 | -
L-phenylalanine transport via diffusion (extracellular to periplasm) | L-Phenylalanine [extracellular space] <-> L-Phenylalanine [periplasm] | several | - | - | -
L-phenylalanine reversible transport via proton symport (periplasm) | H+ [periplasm] + L-Phenylalanine [periplasm] <-> H+ [cytosol] + L-Phenylalanine [cytosol] | several | - | PP_4492 or PP_4495 | -
Phosphate reversible transport via symport (periplasm) | H+ [periplasm] + Phosphate [periplasm] <-> H+ [cytosol] + Phosphate [cytosol] | several | - | - | -
Phosphate transport via diffusion (extracellular to periplasm) | Phosphate [extracellular space] <-> Phosphate [periplasm] | several | - | - | -
Phosphate transport via ABC system (uptake, periplasm) | ATP [cytosol] + H2O [cytosol] + Phosphate [periplasm] -> ADP [cytosol] + H+ [cytosol] + 2 Phosphate [cytosol] | several | 3.6.3.27 | (PP_2657 and PP_2659 and PP_2656 and PP_2658) or (pstB [PP_5326] and pstC [PP_5328] and pstS [PP_5329] and pstA [PP_5327]) | -
Putrescine transport via diffusion (extracellular to periplasm) | Putrescine [extracellular space] <-> Putrescine [periplasm] | several | - | - | -
Putrescine transport via ABC system (periplasm) | ATP [cytosol] + H2O [cytosol] + Putrescine [periplasm] -> ADP [cytosol] + H+ [cytosol] + Phosphate [cytosol] + Putrescine [cytosol] | several | 3.6.3.31 | (PP_0414 and PP_0412 and PP_0413 and PP_0411) or (potG [PP_5179] and potI [PP_5177] and PP_5182 and potH [PP_5178]) or (potG [PP_5179] and potI [PP_5177] and potH [PP_5178] and potF-1 [PP_5180]) | -
P xylene  outer membrane porin transport | P-methyltoluene [extracellular space] <-> P-methyltoluene [periplasm] | several | - | - | -
P methyltoluene passive diffusion | P-methyltoluene [periplasm] <-> P-methyltoluene [cytosol] | several | - | - | -
Quinate transport via diffusion (extracellular to periplasm) | Quinate [extracellular space] <-> Quinate [periplasm] | several | - | PP_3570 | -
Quinateproton symport transport | H+ [periplasm] + Quinate [periplasm] <-> H+ [cytosol] + Quinate [cytosol] | several | - | - | -
L-tyrosine transport via diffusion (extracellular to periplasm) | L-Tyrosine [extracellular space] <-> L-Tyrosine [periplasm] | several | - | PP_3630 | -
L-tyrosine reversible transport via proton symport (periplasm) | H+ [periplasm] + L-Tyrosine [periplasm] <-> H+ [cytosol] + L-Tyrosine [cytosol] | several | - | PP_4492 or PP_4495 | -
Ribose transport via diffusion (extracellular to periplasm) | D-Ribose [extracellular space] <-> D-Ribose [periplasm] | several | - | - | -
D-ribose transport via ABC system (periplasm) | ATP [cytosol] + H2O [cytosol] + D-Ribose [periplasm] -> ADP [cytosol] + H+ [cytosol] + Phosphate [cytosol] + D-Ribose [cytosol] | several | 3.6.3.17 | rbsC [PP_2456] and rbsA [PP_2455] and rbsB [PP_2454] and PP_2459 | -
Ribokinase | ATP + D-Ribose <-> ADP + H+ + Alpha-D-Ribose 5-phosphate | cytosol | 2.7.1.15 | rbsK [PP_2458] | -
L-serine transport via diffusion (extracellular to periplasm) | L-Serine [extracellular space] <-> L-Serine [periplasm] | several | - | - | -
L-serine reversible transport via proton symport (periplasm) | H+ [periplasm] + L-Serine [periplasm] <-> H+ [cytosol] + L-Serine [cytosol] | several | - | sdaC [PP_3589] | -
L-valine transport via diffusion (extracellular to periplasm) | L-Valine [extracellular space] <-> L-Valine [periplasm] | several | - | - | -
L-valine transport via ABC system (periplasm) | ATP [cytosol] + H2O [cytosol] + L-Valine [periplasm] -> ADP [cytosol] + H+ [cytosol] + Phosphate [cytosol] + L-Valine [cytosol] | several | - | (aapM [PP_1299] and aapQ [PP_1298] and aapJ [PP_1297] and aapP [PP_1300]) or (livG [PP_1138] and livM [PP_1139] and braD [PP_1140] and braC [PP_1141] and braG [PP_1137]) or (livG [PP_1138] and livM [PP_1139] and braD [PP_1140] and braC [PP_1141] and braG [PP_1137]) or (PP_4865 and PP_4866 and PP_4863 and PP_4864 and PP_4867) | -
Vanillin transport via diffusion  extracellular to periplasm | Vanillin [extracellular space] <-> Vanillin [periplasm] | several | - | PP_3739 | -
Vanillinproton symport transport | H+ [periplasm] + Vanillin [periplasm] <-> H+ [cytosol] + Vanillin [cytosol] | several | - | PP_3740 | -
Vanillate transport via diffusion  extracellular to periplasm | Vanillate [extracellular space] <-> Vanillate [periplasm] | several | - | PP_3739 | -
Vanillateproton symport transport | H+ [periplasm] + Vanillate [periplasm] <-> H+ [cytosol] + Vanillate [cytosol] | several | - | PP_3740 | -
Sulfate transport via sodium symport | 2 Sodium [extracellular space] + Sulfate [extracellular space] <-> 2 Sodium [cytosol] + Sulfate [cytosol] | several | - | PP_3931 | -
Sulfate transport via diffusion (extracellular to periplasm) | Sulfate [extracellular space] <-> Sulfate [periplasm] | several | - | - | -
Spermidine transport via diffusion (extracellular to periplasm) | Spermidine [extracellular space] <-> Spermidine [periplasm] | several | - | - | -
Spermidine transport via ABC system (periplasm) | ATP [cytosol] + H2O [cytosol] + Spermidine [periplasm] -> ADP [cytosol] + H+ [cytosol] + Phosphate [cytosol] + Spermidine [cytosol] | several | 3.6.3.31 | PP_0414 and PP_0412 and PP_0413 and PP_0411 | -
Succinate transport via diffusion (extracellular to periplasm) | Succinate [extracellular space] <-> Succinate [periplasm] | several | - | - | -
Succinate transport via proton symport (2 H) (periplasm) | 2 H+ [periplasm] + Succinate [periplasm] -> 2 H+ [cytosol] + Succinate [cytosol] | several | - | dctA [PP_1188] | -
T4HCINNM transport via diffusion  extracellular to periplasm | Trans 4 Hydroxycinnamate [extracellular space] <-> Trans 4 Hydroxycinnamate [periplasm] | several | - | - | -
T4HCINNM transport via diffusion  periplasm | Trans 4 Hydroxycinnamate [periplasm] <-> Trans 4 Hydroxycinnamate [cytosol] | several | - | - | -
Taurine transport via diffusion (extracellular to periplasm) | Taurine [extracellular space] <-> Taurine [periplasm] | several | - | oprE [PP_0234] | -
Taurine transport via ABC system (periplasm) | ATP [cytosol] + H2O [cytosol] + Taurine [periplasm] -> ADP [cytosol] + H+ [cytosol] + Phosphate [cytosol] + Taurine [cytosol] | several | 3.6.3.36 | (tauA [PP_0233] and tauC [PP_0231] and tauB [PP_0232]) or (ssuB [PP_0240] and ssuC [PP_0239] and ssuA [PP_0237]) | -
L-threonine transport via diffusion (extracellular to periplasm) | L-Threonine [extracellular space] <-> L-Threonine [periplasm] | several | - | - | -
L-threonine transport via ABC system (periplasm) | ATP [cytosol] + H2O [cytosol] + L-Threonine [periplasm] -> ADP [cytosol] + H+ [cytosol] + Phosphate [cytosol] + L-Threonine [cytosol] | several | - | livG [PP_1138] and livM [PP_1139] and braD [PP_1140] and braC [PP_1141] and braG [PP_1137] | -
Toluene  outer membrane porin transport | Toluene [extracellular space] <-> Toluene [periplasm] | several | - | pWW0_127 | -
Toluene transport via diffusion | Toluene [periplasm] <-> Toluene [cytosol] | several | - | - | -
Thiosulfate transport via diffusion (extracellular to periplasm) | Thiosulfate [extracellular space] <-> Thiosulfate [periplasm] | several | - | - | -
Tetradecanoate transport via facilitated irreversible diffusion (extracellular to periplasm) | Tetradecanoate (n-C14:0) [extracellular space] <-> Tetradecanoate (n-C14:0) [periplasm] | several | - | - | -

Subsystem: Transport